Compound: N-Hydroxy-amino acid
KEGG compound C05710
Also called: N-Hydroxy-L-amino acid

[Properties]
- Formula: C2H4NO3R

[Reactions]
- L-Amino acid + Oxygen + NADPH <=> N-Hydroxy-amino acid + NADP+ + H2O (R01260, EC 1.14.13.-)
- N-Hydroxy-amino acid + Acceptor <=> 2-Oxoacid oxime + Reduced acceptor (R04947, EC 1.14.13.-)

[Comment]
- Generic compound in reaction hierarchy

[Cross-references]
- PubChem: 8017
- ChEBI: 50760
